1-O-alkylglycero-3-phosphoethanolamine

SwissLipids class SLM:000001154.
Abbreviation: LPE(O-)
Synonyms: Lysophosphatidylethanolamine (O-)
Parent class: Monoalkylglycero-3-phosphoethanolamine
Formula: C5H13NO6PR
SMILES: [NH3+]CCOP([O-])(=O)OCC(O)CO[*]
ChEBI: CHEBI:78202
Subclasses: 1-O-alkyl-sn-glycero-3-phosphoethanolamine
Lipid structures in the class: 16